MNXR111601: R08018

Reaction: NADH (MNXM10) + 4-hydroxylamino-2,6-dinitrotoluene (MNXM1803) + H(+) (MNXM1) = 4-amino-2,6-dinitrotoluene (MNXM3497) + NAD(+) (MNXM8) + H2O (WATER)
Mass and charge balanced.
Compounds:
- NADH (MNXM10; chebi:57945), C21H27N7O14P2, charge -2, SMILES NC(=O)C1=CN([C@@H]2O[C@H](COP(=O)([O-])OP(=O)([O-])OC[C@H]3O[C@@H](N4C=NC5=C4N=CN=C5N)[C@H](O)[C@@H]3O)[C@@H](O)[C@H]2O)C=CC1
- 4-hydroxylamino-2,6-dinitrotoluene (MNXM1803; chebi:20408), C7H7N3O5, charge 0, SMILES CC1=C([N+](=O)[O-])C=C(NO)C=C1[N+](=O)[O-]
- H(+) (MNXM1; mnx:PROTON), H, charge 1, SMILES [H+]
- 4-amino-2,6-dinitrotoluene (MNXM3497; chebi:77424), C7H7N3O4, charge 0, SMILES CC1=C([N+](=O)[O-])C=C(N)C=C1[N+](=O)[O-]
- NAD(+) (MNXM8; chebi:57540), C21H26N7O14P2, charge -1, SMILES NC(=O)C1=CC=C[N+]([C@@H]2O[C@H](COP(=O)([O-])OP(=O)([O-])OC[C@H]3O[C@@H](N4C=NC5=C4N=CN=C5N)[C@H](O)[C@@H]3O)[C@@H](O)[C@H]2O)=C1
- H2O (WATER; mnx:WATER), H2O, charge 0, SMILES [H]O[H]
EC numbers: 1.7.1.-

The same reaction in each source database:
- KEGG R08018: 4-Hydroxylamino-2,6-dinitrotoluene + NADH + H+ <=> 4-Amino-2,6-dinitrotoluene + NAD+ + H2O
- ModelSEED rxn07808 (R08018): NADH + H+ + 4-Hydroxylamino-2,6-dinitrotoluene = H2O + NAD + 4-Amino-2,6-dinitrotoluene
